Organism: Trichormus variabilis (strain ATCC 29413 / PCC 7937) (Anabaena variabilis)

Member: 7-cyano-7-deazaguanine synthase, gene queC (Ava_2362), UniProt Q3MAK6, EC 6.3.4.20
  7-carboxy-7-carbaguanine + NH4(+) + 2 ATP => 7-cyano-7-carbaguanine + 2 AMP + 2 diphosphate + 2 H(+) [RHEA:27982]
  7-carboxy-7-carbaguanine + ATP + H(+) => 7-carboxyadenylyl-7-carbaguanine + diphosphate [RHEA:85175]
  7-carboxyadenylyl-7-carbaguanine + NH4(+) => 7-amido-7-carbaguanine + AMP + 2 H(+) [RHEA:85179]
  7-amido-7-carbaguanine + ATP => 7-iminomethyladenylyl-7-carbaguanine + diphosphate [RHEA:85183]
  7-iminomethyladenylyl-7-carbaguanine => 7-cyano-7-carbaguanine + AMP + H(+) [RHEA:85187]
  Cofactors: Zn(2+)
  Function: Catalyzes the ATP-dependent conversion of 7-carboxy-7-deazaguanine (CDG) to 7-cyano-7-deazaguanine (preQ(0)).
  Evidence for the pathway: by sequence model

Pathway: 7-cyano-7-deazaguanine biosynthesis (purine metabolism) in Trichormus variabilis (strain ATCC 29413 / PCC 7937) (Anabaena variabilis).
